FOSB (Homo sapiens): relations recorded in Comparative Toxicogenomics Database
This database curates links between chemicals and genes. Its gene-to-gene pairs are inferred by rule, often only because both genes are linked to the same chemical, so the cited papers may not show a direct effect.

FOSB changes the state of CXCL8 [PMID 31639410].
FOSB has its expression controlled by FOSL1 [PMID 31639410]; GPER1 [PMID 19153601]; TGFB1.
FOSB has its state changed by CYP1A2 [PMID 15294457, 15814102]; CYP2B6 [PMID 15294457, 15814102]; CYP2D6 [PMID 15294457, 15814102]; CYP3A4 [PMID 15294457, 15814102].
FOSB is affected by (-)-anisomycin [PMID 18241849]; (-)-epigallocatechin 3-gallate [PMID 22079256]; 1-fluoro-2,4-dinitrobenzene [PMID 23999411]; 17beta-estradiol [PMID 19153601, 20660070, 25210133]; 2,3,7,8-tetrachlorodibenzodioxine [PMID 16985168, 27913140, 33387578]; 2-palmitoylglycerol [PMID 37199045]; 4-(ethoxymethylene)-2-phenyloxazol-5-one [PMID 23999411]; AM-251 [PMID 27936102]; Copper [PMID 24690739]; Delta(9)-tetrahydrocannabinol [PMID 18454173, 26504004, 29082320, 29691375, 32103029]; Lactic Acid [PMID 30851411]; Licochalcone B [PMID 33647349]; Lithium [PMID 21092101]; N(alpha)-methyl-L-tryptophan [PMID 31054353]; Nicotine [PMID 16949557, 17456735]; Silver [PMID 26014281, 27131904, 27180073]; U0126 [PMID 31639410]; Zinc deficiency [PMID 18593933]; acetylsalicylic acid [PMID 15928584]; afimoxifene [PMID 19153601]; aflatoxin B1 [PMID 32234424, 33354967]; all-trans-retinoic acid [PMID 15498508]; amiodarone [PMID 19774075]; amphetamine [PMID 15814102]; amphotericin B [PMID 28534445].
FOSB is affected by antimycin A [PMID 33512557]; aristolochic acid A [PMID 33212167]; arsenite(3-) [PMID 22959463]; asbestos [PMID 21563230]; benzene [PMID 16188089, 19162166, 20036648]; benzo[a]pyrene [PMID 20064835, 27901495, 30157460, 32234424]; benzo[a]pyrene diol epoxide I [PMID 19150397, 20382639]; beta-naphthoflavone [PMID 32151702]; bisphenol F [PMID 33476716]; butanal [PMID 26079696]; cadmium atom [PMID 16439709, 21694771, 33559965]; cadmium dichloride [PMID 21219922, 33309878]; cannabidiol [PMID 26504004]; cisplatin [PMID 27392435]; cocaine [PMID 10103106, 11391778, 11739600, 15814102, 16674926, 17898221 and 2 more]; copper(II) oxide [PMID 22077320]; copper(II) sulfate [PMID 19549813]; crocidolite asbestos [PMID 18687144, 25351596, 25757056]; cylindrospermopsin [PMID 23726867, 24921660]; deoxynivalenol [PMID 33309878]; dexamethasone [PMID 25047013]; dibutyl phthalate [PMID 36375677]; dieldrin [PMID 31068361]; dimethylarsinous acid [PMID 23487506]; disulfiram [PMID 24690739].
FOSB is affected by folic acid [PMID 24657277]; formaldehyde [PMID 17938736, 20655997, 28937961]; hydrogen peroxide [PMID 20044591]; ibuprofen [PMID 17070997]; irinotecan [PMID 15956246]; isotretinoin [PMID 20436886]; luteolin [PMID 16343431]; mechlorethamine [PMID 31639410]; melphalan [PMID 22363485]; methotrexate [PMID 24657277]; methylisothiazolinone [PMID 31629900]; methylmercury chloride [PMID 28001369]; nickel atom [PMID 23195993, 24768652, 25583101]; niclosamide [PMID 28284560]; ozone [PMID 35430440]; paracetamol [PMID 11264010, 21420995, 33387578]; phorbol 13-acetate 12-myristate [PMID 17148446, 31068361]; polychlorobiphenyl [PMID 21334430]; potassium chloride [PMID 29691375]; potassium chromate [PMID 22079256]; progesterone [PMID 20660070]; rigosertib [PMID 22351695]; silicon dioxide [PMID 19073995, 22300531, 23806026, 25351596, 25895662]; silver(1+) nitrate [PMID 27180073]; sodium arsenite [PMID 11353140, 12220541, 16014739, 24118411, 29301061, 32844245 and 2 more].
FOSB is affected by sunitinib [PMID 31533062]; tamibarotene [PMID 15498508]; tebufenpyrad [PMID 33512557]; temozolomide [PMID 31758290]; thalidomide [PMID 20525221]; thapsigargin [PMID 21694771, 29453283]; thimerosal [PMID 16870260]; tunicamycin [PMID 33545341]; urethane [PMID 28818685]; valproic acid [PMID 24383497].
FOSB is in a complex with JUN [PMID 11094261].